# NHLH2
Type: protein
Organism: Homo sapiens
Identifier: Q02577
Protein name: Helix-loop-helix protein 2

Targets:
1. NHLH2 increases the expression of ASCL1 by transcriptional regulation (indirect). PMID 21573214
2. NHLH2 increases the expression of MAOA by transcriptional regulation (indirect). PMID 22169038
3. NHLH2 represses the expression of HES1 by transcriptional regulation (indirect). PMID 21573214